References for The Synthetic Carbon-NanoHorn (SC-NH) Family (TC 2.B.114)
============================================================

Almeida, E.R., P.V.Z.C. Goliatt, H.F. Dos Santos, and F. Picaud. (2023). Modeling the Cellular Uptake of Functionalized Carbon Nanohorns Loaded with Cisplatin through a Breast Cancer Cell Membrane. Mol Pharm. [Epub: Ahead of Print]